A KEGG ortholog group

[Functional classification]
* KEGG Orthology (KO) > Brite Hierarchies > Protein families: signaling and cellular processes > Secretion system
* Secretion system > Type III secretion system > Type III secretion core apparatus

Name of this ortholog: type III secretion protein K
KEGG ortholog K04054
Symbol: yscK, sctK

[Genes in model organisms]
* Pseudomonas aeruginosa PAO1: pscK

[Cross-references]
* TC: 3.A.6.1

[References]
* Michiels T et al. Analysis of virC, an operon involved in the secretion of Yop proteins by Yersinia enterocolitica. J Bacteriol 173:4994-5009 (1991) PMID:1860816
